Category: Chondrodysplasia Punctata
Organism: Homo sapiens
Source: DisGeNet, disease

Members (5):
- AGPS, ARSL, EBP, GNPAT, PEX7